A KEGG ortholog group

[Pathways]
  MAPK signaling pathway (map04010)
  Ras signaling pathway (map04014)
  Rap1 signaling pathway (map04015)
  cAMP signaling pathway (map04024)
  Chemokine signaling pathway (map04062)
  Sphingolipid signaling pathway (map04071)
  Wnt signaling pathway (map04310)
  Axon guidance (map04360)
  VEGF signaling pathway (map04370)
  Focal adhesion (map04510)
  Integrin signaling (map04518)
  Cadherin signaling (map04519)
  Adherens junction (map04520)
  Natural killer cell mediated cytotoxicity (map04650)
  B cell receptor signaling pathway (map04662)
  Fc epsilon RI signaling pathway (map04664)
  Regulation of actin cytoskeleton (map04810)
  Yersinia infection (map05135)
  Human cytomegalovirus infection (map05163)
  Human immunodeficiency virus 1 infection (map05170)
  Pathways in cancer (map05200)
  Colorectal cancer (map05210)
  Pancreatic cancer (map05212)
  Choline metabolism in cancer (map05231)
  Viral myocarditis (map05416)
  Fluid shear stress and atherosclerosis (map05418)

[Diseases]
  Neurodevelopmental disorder with dysmorphic facies (H02535)

[Functional classification]
  KEGG Orthology (KO) > Brite Hierarchies > Protein families: signaling and cellular processes > GTP-binding proteins
  GTP-binding proteins > Small (monomeric) G-proteins > Rho Family > Rac/Cdc42 [OT]

This ortholog is Ras-related C3 botulinum toxin substrate 3.
KEGG ortholog K07861
Symbol: RAC3

[Genes in model organisms]
  Homo sapiens (human): RAC3
  Mus musculus (house mouse): Rac3
  Rattus norvegicus (rat): Rac3
  Danio rerio (zebrafish): rac3a, rac3b

[References]
  Haataja L et al. Characterization of RAC3, a novel member of the Rho family. J Biol Chem 272:20384-8 (1997) PMID:9252344
  Haataja L et al. The small GTPase Rac3 interacts with the integrin-binding protein CIB and promotes integrin alpha(IIb)beta(3)-mediated adhesion and spreading. J Biol Chem 277:8321-8 (2002) doi:10.1074/jbc.M105363200
